Text mining of the figure suggests these Homo sapiens genes: HRAS, EGFR, FGFR3, RRAS2, SOS1, PTK2, JAK1, PRKACA, RAC1, PRKCD, MAPK3, BNIP2, MAPK1, RAF1, CASP3, BCL2, SRC, JAK2, MAPK14, SOCS3, STAT3, JUN, TP53, PIN1

Caption: The pathway for getifinib and docetaxel to generate the synergistic effects on KRT8. The red interactions are for activation or phosphorylation between signaling molecules, while the green ones denote inhibition or dephosphorylation between signaling molecules. And the black interactions are for drug–target relationships and the simulated pathway interactions from PPIs. The pathway was generated using IPA software (Ingenuity Systems, Inc, Redwood City, CA, USA).
Paper: An enhanced Petri-net model to predict synergistic effects of pairwise drug combinations from gene microarray data. Guangxu Jin, et al. Bioinformatics. 2011 Jul 1;27(13):i310-i316. PMC3117391, Fig. 3
Pathway figure: Pathway for getifinib and docetaxel to generate the synergistic effects on KRT8
